Subunit: LIMK1
Organism: Homo sapiens

Complexes listed under this subunit:
- LIMK1 x2 [PDB; PDB:7b8w, PDB:7atu, PDB:3s95, PDB:5hvj]